Automatic matches of the figure's words to Homo sapiens gene names (unchecked): PTEN, TSC1, TSC2, RHEB, MTOR, EIF4E

Caption: A. Under physiological conditions, mTOR controls multiple downstream effectors, such as S6K/S6 and 4EBP1/eIF4E, which regulate protein synthesis and other processes related to cellular growth, proliferation, metabolism, and survival. In response to environmental or physiological stimuli, multiple upstream pathways, primarily involving cascades of protein kinases, may either activate or inhibit mTOR via modulation of the tuberin-hamartin complex and Rheb GTPase. In anabolic states, such as with insulin, growth factors, or nutrient stimulation, some pathways, such as PI3K/Akt, activate the mTOR pathway and induce protein synthesis, cell growth and proliferation. Conversely, in catabolic states, other pathways, such as AMPK, respond to energy/nutrient deprivation by inhibiting the mTOR pathway and thus slowing protein synthesis, cell growth, and metabolism. B. In the disease of TSC, mutation of one of the TSC genes leads to disinhibition or hyperactivation of the mTOR pathway, causing dysregulated protein synthesis, cell growth and proliferation and predisposing to tumorigenesis and epileptogenesis. Mutations in the PTEN gene product, which normally inhibits PI3K/Akt, may lead to similar cellular phenotypes of increased cell growth and proliferation. C. In addition to genetic mutations, acquired brain injuries may cause abnormal activation of the mTOR pathway, which triggers multiple downstream cellular and molecular changes promoting epileptogenesis. Although the specific upstream signaling pathways that are initiated by brain injury to activate mTOR are unknown, a rational mechanism may involve excessive glutamate release, with subsequent activation of the PI3K/Akt pathway. For both TSC and acquired brain injuries, rapamycin may have antiepileptogenic effects by inhibiting mTOR. Note that these schematic figures are oversimplified for clarity, as other upstream regulators, feedback loops, intermediary steps, and alternative pathways are not shown. Abbreviations: 4EBP1 – elongation factor 4E binding protein 1; AMPK – AMP-activated protein kinase; eIF4E – elongation initiation factor 4E; Akt – protein kinase B; mTOR – mammalian target of rapamycin; PI3K – phosphatidylinositide-3 kinase; PTEN - phosphatase and tensin homolog deleted on chromosome ten; Rheb – Ras homolog expressed in brain; S6 – ribosomal S6; S6K – ribosomal S6 kinase.
Paper: Developing Antiepileptogenic Drugs for Acquired Epilepsy: Targeting the Mammalian Target of Rapamycin (mTOR) Pathway. Ling-Hui Zeng, et al. Mol Cell Pharmacol. ;1(3):124-129. PMC2858431, Figure 1
Pathway figure: Developing Antiepileptogenic Drugs for Acquired Epilepsy: Targeting the Mammalian Target of Rapamycin (mTOR) Pathway
